Cfap221 (MGI:MGI:2684947)
Organism: Mus musculus
Type: Gene Ontology causal activity model

Annotated activities:
- Cfap221 acts causally upstream of or within cerebrospinal fluid circulation (occurs in brain; occurs in ependymal cell) [PMID 18039845]
- Cfap221 acts causally upstream of or within mucociliary clearance (occurs in paranasal sinus) [PMID 32704025]
- Cfap221 acts causally upstream of or within mucociliary clearance (occurs in trachea epithelium) [PMID 24360193]
- Cfap221 acts causally upstream of or within motile cilium assembly (occurs in sperm) [PMID 32704025]
- Cfap221 acts causally upstream of or within mucociliary clearance (occurs in nasal cavity epithelium) [PMID 32704025]
Other statements:
- Cfap221 (located in 9+2 motile cilium (part of brain; part of ependymal cell)) [PMID 18039845]
- Cfap221 (located in 9+2 motile cilium (part of respiratory tract epithelial cell; part of trachea epithelium)) [PMID 18039845]
- Cfap221 (located in sperm flagellum (part of sperm)) [PMID 18039845]
- cerebrospinal fluid circulation (occurs in brain) [PMID 32704025]